Transcriptional repressor PaaX (paaX, b1399, UniProt P76086)

Organism: Escherichia coli K-12 MG1655
General function: transcription, DNA-templated
Specific function: Negative regulator of the paaZ and paaABCDEFGHIJK catabolic operons. Binds the consensus sequence 5'-WWTRTGATTCGYGWT-3'. Binding of PaaX is specifically inhibited by phenylacetyl-coenzyme A (PA-CoA).

Gene Ontology
Function: DNA binding; phenylacetate catabolic process; regulation of transcription, DNA-templated; transcription, DNA-templated